Regulon: AcnR regulon
Species: Rhodococcus sp. RHA1
Database: RegPrecise 3
Biological process: Tricarboxylic acid cycle
Effector: Citrate
Regulator family: TetR
Regulator locus tag: RHA1_ro07206
Regulog: AcnR - Nocardiaceae
Regulator type: Transcription factor
Regulation mode: repressor
Size: 3 genes in 2 operons
Method: comparative genomics reconstruction; positions are relative to the first gene's start codon

Regulated operons:
- acnA-acnR. Site: CAGGACAAGCGTACTG at -158 (score 5.8). Genes: acnA (RHA1_ro07207): Aconitate hydratase (EC 4.2.1.3); acnR (RHA1_ro07206): Aconitase gene transcriptional regulator AcnR, TetR family.
- icd. Site: CAGTACGCTTGTCTTG at -146 (score 5.2). Genes: icd (RHA1_ro06238): Isocitrate dehydrogenase [NADP] (EC 1.1.1.42).
